MNXR105719: Y+LAT2 Utilized transport

Reaction: Na(+) [side 1] + glycine [side 2] + L-cysteine [side 1] = Na(+) [side 2] + glycine [side 1] + L-cysteine [side 2]
Mass and charge balanced. Transport between compartments.
Compounds:
- Na(+) (MNXM27; chebi:29101), Na, charge 1, SMILES [Na+]
- glycine (MNXM29; chebi:57305), C2H5NO2, charge 0, SMILES [NH3+]CC(=O)[O-]
- L-cysteine (MNXM738068; chebi:35235), C3H7NO2S, charge 0, SMILES [NH3+][C@@H](CS)C(=O)[O-]

The same reaction in each source database:
- BiGG r1792 (Y+LAT2 Utilized transport): L-Cysteine [cytosol] + Sodium [cytosol] + Glycine [extracellular] = Glycine [cytosol] + L-Cysteine [extracellular] + Sodium [extracellular]
- VMH r1792: Sodium [extracellular] + L-cysteine [extracellular] + Glycine [cytosol] => Sodium [cytosol] + L-cysteine [cytosol] + Glycine [extracellular]
